PRICKLE1 (prickle homolog 1 (Drosophila))
Signalling relations curated in SPIKE. Organism: Homo sapiens.

- Member of: PRICKLEs (family)
- Upstream: SMURF1/2 inhibits (-) PRICKLE1 by ubiquitination [Narimatsu 2009, PMID 19379695]
- Upstream: SMURF2 inhibits (-) PRICKLE1 by ubiquitination [Narimatsu 2009, PMID 19379695]
- Upstream: SMURF1 inhibits (-) PRICKLE1 by ubiquitination [Narimatsu 2009, PMID 19379695]
- Downstream: PRICKLE1 inhibits (-) DVL3 [Chan 2006, PMID 17030191]